Possible Homo sapiens genes, matched automatically to the figure's text: BTD, SRC, PPIA, PDPK1
Possible Mus musculus genes, matched automatically to the figure's text: tm, Btd, Src, Ppia, Pdpk1, It

Caption: A. A cartoon representation of the domain structure of integrin beta3 chain, with majority of the domains labeled. Phoshorylated threonine residues identified in the current study are shown at the bottom. B. Names of six kinases that were found to show a direct interaction with ITB3 in the platelet PPI network. C. Signaling pathways showing integrin ITA2B and ITB3 and selected interacting protein kinases and phosphatases that are present in our platelet PPI network. ITB3 interacts with ITA2B (α-chain of the integrin heterodimer) and is found phosphorylated at threonine residues T753 and T755 in the resting platelets. Phosphomotif finder mapping suggests that PDPK1 (3-phosphoinositide dependent protein kinase-1) is the likely kinase that phosphorylates ITB3 at this site. Literature mining also suggests that PDPK1 interacting protein 14-3-3 inhibits this kinase , , , . Threonine phosphorylation of ITB3 maintains it in the inactive state. ITA2B interacting protein phosphatase PP1A and/or PP2A likely dephosphorylates this site and leads to generation of non-phosphorylated ITB3 . D. In activated platelets, the non-phosphorylated ITB3 is a substrate for SRC kinase. HPRD database shows that ITB3 can be phosphorylated at residue Y759 , . SRC phosphorylation of ITB3 leads to binding of other proteins, such as SHC and others , outside-in signaling by the integrin and initiation/augmentation of platelet activation , .
Paper: Proteomic and Phospho-Proteomic Profile of Human Platelets in Basal, Resting State: Insights into Integrin Signaling. Amir H. Qureshi, et al. PLoS One. 2009;4(10):e7627. PMC2762604, F11
Pathway figure: Proteomic and Phospho-Proteomic Profile of Human Platelets in Basal, Resting State: Insights into Integrin Signaling
